Pathway figure: The interrelationships among p-AMPK, p-mTOR, p-ULK1, autophagy and apoptosis
Paper: Autophagy regulates the degeneration of the auditory cortex through the AMPK-mTOR-ULK1 signaling pathway. Jie Yuan, et al. Int J Mol Med. 2018 Apr;41(4):2086-2098. PMC5810242, F10
Possible Homo sapiens genes, matched automatically to the figure's text: BCL2, MTOR, ULK1

Caption: Schematic of the interrelationships among p-AMPK, p-mTOR, p-ULK1, autophagy and apoptosis. Accumulated ROS results in the phosphorylation and activation of AMPK. Activated AMPK suppresses mTOR, thereby activating autophagy and exerting an anti-apoptotic function. Additionally, AMPK may directly activate autophagy through other mechanisms. However, excessive ROS and metabolites lead to impairment of AMPK activity, and increased activity of mTOR phosphorylates ULK1 at Ser 757, leading to the suppression of autophagy initiation. Autophagy and BCL2 cooperate against apoptosis and delay the process of senescence. AMPK, 5′ AMP-activated protein kinase; mTOR, mechanistic target of rapamycin; p, phosphorylated; ROS, reactive oxygen species; BCL2, B-cell lymphoma 2; NS, normal saline; D-gal, D-galactose.
